RSPH14 (rhabdoid tumor deletion region gene 1)
Signalling relations curated in SPIKE. Organism: Homo sapiens.

Interacts with: AP2M1 (IP) [PMID 16189514, 16713569]